Thiamine diphosphate biosynthesis in Variovorax paradoxus (strain S110)

Class: Cofactor biosynthesis

Member: Phosphomethylpyrimidine synthase, gene thiC (Vapar_4728), UniProt C5CM74, EC 4.1.99.17
  5-amino-1-(5-phospho-beta-D-ribosyl)imidazole + S-adenosyl-L-methionine = 4-amino-2-methyl-5-(phosphooxymethyl)pyrimidine + CO + 5'-deoxyadenosine + formate + L-methionine + 3 H(+) [RHEA:24840]
  Cofactors: [4Fe-4S] cluster
  Evidence for the pathway: by sequence model
Member: Thiazole synthase, gene thiG (Vapar_2396), UniProt C5CJH0, EC 2.8.1.10
  [ThiS sulfur-carrier protein]-C-terminal-Gly-aminoethanethioate + 2-iminoacetate + 1-deoxy-D-xylulose 5-phosphate = [ThiS sulfur-carrier protein]-C-terminal Gly-Gly + 2-[(2R,5Z)-2-carboxy-4-methylthiazol-5(2H)-ylidene]ethyl phosphate + 2 H2O + H(+) [RHEA:26297]
  Location: Cytoplasm
  Evidence for the pathway: by sequence model
